Organism: Homo sapiens
Source: DisGeNet, disease

Members (18):
BFSP1, CRYAA, CRYAB, CRYBA1, CRYBA2, CRYBB1, CRYBB2, CRYBB3, CRYGC, CRYGD, EPHA2, FYCO1, GJA3, GJA8, MIP, NHS, UNC45B, WFS1

Category: Nuclear non-senile cataract